Regulated operon: yyaK
Species: Bacillus subtilis 168
Database: DBTBS 4.1

Genes
Genes Synonyms Direction Genome position Function COG ID
yyaK
- 4193264..4194163 COG1266R

Operon evidence: Northern blotting; upstream and downstream gene are on the opposite strand
Reference: BSORF

Promoters

No Data

Terminator

Terminator sequence Absolute position Position from stop codon Free energy [kcal/mol] Downstream of
GAACACGGAAAACATTGTTTCCGCTTTTTCGATCAGTGA
     >>>>>>      <<<<<<
4192909..4192926
338..355
-8.9
yyaK
